MNXR192323: reaction in the MetaNetX namespace

Reaction: acetyl-CoA + (2E)-2-butenoate = (2E)-butenoyl-CoA + acetate
Mass and charge balanced.
Compounds:
- acetyl-CoA (MNXM1104266; chebi:57288), C23H34N7O17P3S, charge -4, SMILES CC(=O)SCCNC(=O)CCNC(=O)[C@H](O)C(C)(C)COP(=O)([O-])OP(=O)([O-])OC[C@H]1O[C@@H](N2C=NC3=C2N=CN=C3N)[C@H](O)[C@@H]1OP(=O)([O-])[O-]
- (2E)-2-butenoate (MNXM1107967; chebi:35899), C4H5O2, charge -1, SMILES C/C=C/C(=O)[O-]
- (2E)-butenoyl-CoA (MNXM1363936; chebi:57332), C25H36N7O17P3S, charge -4, SMILES C/C=C/C(=O)SCCNC(=O)CCNC(=O)[C@H](O)C(C)(C)COP(=O)([O-])OP(=O)([O-])OC[C@H]1O[C@@H](N2C=NC3=C2N=CN=C3N)[C@H](O)[C@@H]1OP(=O)([O-])[O-]
- acetate (MNXM26; chebi:30089), C2H3O2, charge -1, SMILES CC(=O)[O-]
EC numbers: 2.8.3; 2.8.3.-

The same reaction in each source database:
- MetaCyc RXN-15008: acetyl-CoA + crotonate => acetate + crotonyl-CoA
- ModelSEED rxn41271: Acetyl-CoA + 2-Butenoate = Acetate + Crotonyl-CoA
